Pathway figure: Computational framework for a Lyapunov-enabled analysis of biochemical reaction networks
Paper: A computational framework for a Lyapunov-enabled analysis of biochemical reaction networks. M. Ali Al-Radhawi, et al. PLoS Comput Biol. 2020 Feb;16(2):e1007681. PMC7058358, F10
Possible Homo sapiens genes, matched automatically to the figure's text: C1QB, C1R, C1QA, C1QC, C1S

Caption: (a) McKeithan’s T-Cell kinetic proofreading network. (b) ERK signaling Pathway With RKIP Regulation.
